Drug: Amobarbital sodium (JAN/USP)
KEGG drug D02252
Also called: Amytal sodium (TN)

[Properties]
* Formula: C11H17N2O3. Na
* Exact mass: 248.1137
* Mol weight: 248.25

[Efficacy]
* Sedative-hypnotic

[Pathways of the targets]
* Neuroactive ligand-receptor interaction (hsa04080)
* GABAergic synapse (hsa04727)

[Interactions]
* CYP induction: CYP3A

[Class]
* Neuropsychiatric agent
* DG01837  Barbiturate sedative-hypnotics
* DG01567  GABA-A receptor agonist
* Metabolizing enzyme inducer
* DG02853  CYP3A/CYP3A4 inducer

[Classification]
* Anatomical Therapeutic Chemical (ATC) classification > N NERVOUS SYSTEM > N05 PSYCHOLEPTICS > N05C HYPNOTICS AND SEDATIVES > N05CA Barbiturates, plain > N05CA02 Amobarbital
* Drug groups > Neuropsychiatric agent > DG01837  Barbiturate sedative-hypnotics > DG00916  Amobarbital
* Drug groups > Neuropsychiatric agent > DG01567  GABA-A receptor agonist > DG00916  Amobarbital
* Drug groups > Metabolizing enzyme inducer > DG02853  CYP3A/CYP3A4 inducer > DG00916  Amobarbital
* Target-based classification of drugs > Ion channels > Ligand-gated ion channels > GABA (ionotropic) > GABR
* Drug metabolizing enzymes and transporters [br08309.html] > Drug metabolizing enzymes

[Comment]
* Barbiturates
* ATC code: N05CA02
* Chemical structure group: DG00916

[Cross-references]
* CAS: 64-43-7
* PubChem: 7849311
* LigandBox: D02252
* J-GLOBAL: J95.719D
